SKY1 (SGD:S000004829)
GO-CAM causal activity model. Organism: Saccharomyces cerevisiae S288C.

Annotated activities:
- SKY1 acts in positive regulation of protein import into nucleus [PMID 10952997]
- SKY1 acts in cytoplasmic stress granule disassembly [PMID 31399582]
- SKY1 acts in intracellular monoatomic ion homeostasis [PMID 11113192]
- SKY1 acts in regulation of cell size [PMID 12089449]
- SKY1 acts in intracellular monoatomic cation homeostasis [PMID 12225850]
- SKY1 acts in mRNA splice site recognition [PMID 11565750]
- SKY1 acts in response to xenobiotic stimulus [PMID 11585720]
- SKY1 has protein kinase activity [PMID 16319894]
- SKY1 has protein serine/threonine kinase activity; input NPL3 [PMID 11233987]
- SKY1 has protein serine/threonine kinase activity; input GBP2 [PMID 17517895]
Other statements:
- SKY1 (located in cytoplasm) [PMID 10318902]
- SKY1 (located in cytoplasmic stress granule) [PMID 31399582]